MNXR201316: reaction in the MetaNetX namespace

Reaction: (indol-3-yl)acetyl-AMP (MNXM1375886) + CoA (MNXM727276) = H(+) (MNXM1) + AMP (MNXM728294) + (indol-3-yl)acetyl-CoA (MNXM735462)
Mass and charge balanced.
Compounds:
- (indol-3-yl)acetyl-AMP (MNXM1375886; chebi:188353), C20H20N6O8P, charge -1, SMILES NC1=NC=NC2=C1N=CN2[C@@H]1O[C@H](COP(=O)([O-])OC(=O)CC2=CNC3=C2C=CC=C3)[C@@H](O)[C@H]1O
- CoA (MNXM727276; chebi:57287), C21H32N7O16P3S, charge -4, SMILES CC(C)(COP(=O)([O-])OP(=O)([O-])OC[C@H]1O[C@@H](N2C=NC3=C2N=CN=C3N)[C@H](O)[C@@H]1OP(=O)([O-])[O-])[C@@H](O)C(=O)NCCC(=O)NCCS
- H(+) (MNXM1; mnx:PROTON), H, charge 1, SMILES [H+]
- AMP (MNXM728294; chebi:456215), C10H12N5O7P, charge -2, SMILES NC1=NC=NC2=C1N=CN2[C@@H]1O[C@H](COP(=O)([O-])[O-])[C@@H](O)[C@H]1O
- (indol-3-yl)acetyl-CoA (MNXM735462; chebi:57271), C31H39N8O17P3S, charge -4, SMILES CC(C)(COP(=O)([O-])OP(=O)([O-])OC[C@H]1O[C@@H](N2C=NC3=C2N=CN=C3N)[C@H](O)[C@@H]1OP(=O)([O-])[O-])[C@@H](O)C(=O)NCCC(=O)NCCSC(=O)CC1=CNC2=C1C=CC=C2

The same reaction in each source database:
- Rhea 69723: (indol-3-yl)acetyl-AMP + CoA = (indol-3-yl)acetyl-CoA + AMP + H(+)
